# hsa-miR-92a-3p

Organism: Homo sapiens
Source: miRTarBase
Content: experimentally tested microRNA to target interactions; genes are those of the organism named

Repressed targets with strong evidence (44):
- BCL2L11 (BCL2 like 11): qRT-PCR, Western blot; Immunohistochemistry, In situ hybridization, Luciferase reporter assay, qRT-PCR, Western blot; Luciferase reporter assay, Western blot (site CAAAUGUCUGUGUGCAAUU); PMID 21883694, 22895567, 24375836
- CCL8 (C-C motif chemokine ligand 8): Luciferase reporter assay, Western blot, qRT-PCR; PMID 25253336
- CD69 (CD69 molecule): Flow, Immunoprecipitaion, Luciferase reporter assay, qRT-PCR, Western blot (site AAAGUGUUGGAAAAUGUGCAAUA, AAUCAAUUCUAUUAUGUGCAAUA); PMID 26937033
- CDH1 (cadherin 1): Luciferase reporter assay, Northern blot, qRT-PCR (site CCAGGCUGGAGUGCAGUGGUGCAAUC); PMID 21148309
- CPEB2 (cytoplasmic polyadenylation element binding protein 2): Luciferase reporter assay, Northern blot, qRT-PCR; PMID 20660482
- DCST1-AS1 (DCST1 antisense RNA 1): Luciferase reporter assay, Western blotting, qRT-PCR; PMID 32110096
- DNMT1 (DNA methyltransferase 1): Luciferase reporter assay; PMID 23306545
- DUSP10 (dual specificity phosphatase 10): ELISA, Luciferase reporter assay, qRT-PCR, Western blot (site uucacuggcuucuugugcaaua); PMID 24332650
- ESR2 (estrogen receptor 2): GFP reporter assay (site UCCAGUGUGUCAGGAGCCUGGGCUUCAUCUUUCUGCUGUGUGGUCCCUCAUUUG); PMID 20484043
- FBXW7 (F-box and WD repeat domain containing 7): Immunohistochemistry, Luciferase reporter assay, qRT-PCR, Western blot; Luciferase reporter assay, qRT-PCR, Western blot (site CACGUUA); PMID 26323375, 28069547, 32945381
- HDAC2 (histone deacetylase 2): Luciferase reporter assay; PMID 27884646
- HIPK1 (homeodomain interacting protein kinase 1): Immunofluorescence, Luciferase reporter assay, Microarray, qRT-PCR, Western blot; PMID 23868977
- HIPK3 (homeodomain interacting protein kinase 3): Luciferase reporter assay; PMID 17575136
- IBSP (integrin binding sialoprotein): Luciferase reporter assay, Western blotting; PMID 33717654
- IKZF1 (IKAROS family zinc finger 1): ELISA, Flow, Immunofluorescence, Luciferase reporter assay, qRT-PCR, Western blot; PMID 25881561
- ITGA5 (integrin subunit alpha 5): Luciferase reporter assay, Western blot, Microarray; Luciferase reporter assay, Western blot, Microarray, Other, qrt-pcr; PMID 19460962, 33742265
- KLF2 (KLF transcription factor 2): Luciferase reporter assay (site UGUCCGGCCCUGUUCACGUUAU); Immunohistochemistry, qRT-PCR, Western blot (site UUUUUCAAAAUGGUGCAAUAAUUUAAGUGGCA, UUUUUCAAAAUGGUACCAGCAUUUAAGUGGCA); PMID 21768538, 27411964
- KLF4 (KLF transcription factor 4): Immunohistochemistry, qRT-PCR, Western blot (site UGCACUGUGGUUUCAGAUGUGCAAUAAUUUGU, CCUUGAAUUGUGUAUUGAUGCAAUAUAAGC); Luciferase reporter assay, Western blotting, qRT-PCR (site ACUGUGGUUUCAGAUGUGCAAUA); PMID 27411964, 36601739
- LASP1 (LIM and SH3 protein 1): , Luciferase reporter assay, qRT-PCR, Western blot; PMID 27895492
- LATS2 (large tumor suppressor kinase 2): Luciferase reporter assay, qRT-PCR, Western blotting; PMID 33162971
- MAP2K4 (mitogen-activated protein kinase kinase 4): qRT-PCR, Luciferase reporter assay, Western blot (site GUGCAAUA, CAAGUGCAAU); PMID 24705900
- MAPK8 (mitogen-activated protein kinase 8): qRT-PCR, Luciferase reporter assay, Western blot (site GUGCAAUA); PMID 24705900
- MAPRE1 (microtubule associated protein RP/EB family member 1): CLASH, Luciferase reporter assay, qRT-PCR (site CCAGGCTGGGGTGTTTTC, TGGGATCTGCCAGGCTGGGGTGTTTTCGGTATCTGCTGTTCACAGCTCTCC); PMID 23622248
- MTO1 (mitochondrial tRNA translation optimization 1): Luciferase reporter assay, Western blotting, qRT-PCR (site CCGGCGGCUUAAUACCAAACGGUUA); PMID 31456594
- MYCBP2 (MYC binding protein 2): Luciferase reporter assay, Western blot; PMID 27620505
- MYLIP (myosin regulatory light chain interacting protein): Luciferase reporter assay; PMID 17575136
- NR1H4 (nuclear receptor subfamily 1 group H member 4): Luciferase reporter assay, qRT-PCR, Western blot (site CAACUCCUAAAAGUCCCGUUACGA, CAACUCCUAAAAGUCCCGGGAAAA); PMID 25095974
- NRF1 (nuclear respiratory factor 1): Luciferase reporter assay, Western blotting, Immunohistochemistry (IHC), Immunofluorescence, qRT-PCR, Flow cytometry; PMID 33505436
- OSBPL2 (oxysterol binding protein like 2): CLASH, Luciferase reporter assay (site AGAGGCCAGGGATTGCCTTC, TTTTATAGAGGCCAGGGATTGCCTTCTAAATTATGATAAAACAGAAGTGA); PMID 23622248
- OSBPL8 (oxysterol binding protein like 8): CLASH, Luciferase reporter assay (site TTTGGCCTGGGACCAGTGTTCAA); PMID 23622248
- PCGF5 (polycomb group ring finger 5): CLASH, Luciferase reporter assay (site CTAGGCCGGGCACAGTGGCTCAT); PMID 23622248
- PHLPP1 (PH domain and leucine rich repeat protein phosphatase 1): Immunoblot, Luciferase reporter assay; PMID 22116552
- PTEN (phosphatase and tensin homolog): Immunohistochemistry, Luciferase reporter assay, qRT-PCR, Western blot (site AGUUCUAGAAAUUUUGUGCAAUA, AGUUCUAGAAAUUUUCACGUUAA); Luciferase reporter assay, qRT-PCR, Western blot (site aguucuagaaauuuugugcaaua, aguucuagaaauuuugcaucgua); Luciferase reporter assay, qRT-PCR, Western blot (site GUGCAAUA); Immunohistochemistry, Luciferase reporter assay, qRT-PCR, Western blot, HITS-CLIP; Immunohistochemistry, Luciferase reporter assay, qRT-PCR, Western blot, HITS-CLIP (site AGUAAAUGAAAAAAUGUGCAAUA); PMID 24026406, 26432332, 27366095, 32574667, 33537818
- RAD21 (RAD21 cohesin complex component): Luciferase reporter assay, qRT-PCR, Western blot (site UUCAGAACAGAUGUGUGCAAUA, UUCAGAACAGAUGUCACGUUAA); PMID 26482648
- RFFL (ring finger and FYVE like domain containing E3 ubiquitin protein ligase): CLASH, Luciferase reporter assay (site AGGGCCGGGTGCGGTGGCTCAC, AGGGCCGGGTGCGGTGGCTCACGCCTGTAATCCCAGCACTTTGGGAGGCTG); PMID 23622248
- RGS5 (regulator of G protein signaling 5): ChIP-seq, qRT-PCR, Luciferase reporter assay; PMID 23308108
- SIRT1 (sirtuin 1): Luciferase reporter assay (site CTGGGGAGAGTGTAAT, GGACATGTAGTAAT); PMID 25550450
- SOCS5 (suppressor of cytokine signaling 5): Luciferase reporter assay, qRT-PCR, Western blot; PMID 24255059
- SP1 (Sp1 transcription factor): Luciferase reporter assay; PMID 31606324, 31564246
- STAT3 (signal transducer and activator of transcription 3): Luciferase reporter assay, qRT-PCR, Western blot (site AUUGCA); PMID 23820254
- TF (transferrin): Luciferase reporter assay, Western blotting, RNA-seq, qRT-PCR; PMID 32901851
- TGFBR1 (transforming growth factor beta receptor 1): Luciferase reporter assay, Western blotting, Flow cytometry; PMID 31591389
- TP63 (tumor protein p63): Luciferase reporter assay, qRT-PCR, Western blot (site GUUGCCAGGACAUGCAAUAA); PMID 19608627
- WWOX (WW domain containing oxidoreductase): Luciferase reporter assay, Western blotting, qRT-PCR (site CUGAAUGGGCCUGAAGCUUAGCAA); PMID 31456594

Tested and not found to be a functional target (5):
- THBS1 (thrombospondin 1): Microarray, qRT-PCR; PMID 20940405
- ARID4B (AT-rich interaction domain 4B): Luciferase reporter assay; PMID 17575136
- BMPR2 (bone morphogenetic protein receptor type 2): Luciferase reporter assay, qRT-PCR, Western blot; PMID 19390056
- KAT2B (lysine acetyltransferase 2B): Western blot, Luciferase reporter assay; PMID 18728182
- SMAD4 (SMAD family member 4): Microarray; PMID 20940405

Weak evidence from CLASH, PMID 23622248 (910):
AAGAB AARS2 ABCA3 ABHD15 ABHD2 ABL2 ACACA ACADS ACAT2 ACLY ACTB ACTR1A ADAMTS1 ADRM1 AFDN AGO1 AGO4 AGPAT5 AHCYL1 AHCYL2 AIDA AK2 ALDH9A1 ALKBH4 ALKBH5
ALMS1 AMMECR1 AMOTL1 ANKH ANKLE2 ANKS1A ANXA11 AP2B1 AP3D1 APOBEC3C APOLD1 ARCN1 ARF1 ARHGDIA ARHGEF25 ARID1A ARID1B ARL2 ARPC2 ARPP19 ARRB1 ASAH1 ASS1 ATAD3A ATG16L1
ATM ATP11A ATP13A1 ATP1A1 ATP5F1A ATP5F1B ATP5PF ATXN1 ATXN2L ATXN7 AUP1 AURKB AXIN1 B4GALT2 BAG6 BAHCC1 BAK1 BBX BCL9 BCL9L BCS1L BFAR BID BLMH BLTP2
BRCC3 BRD2 BRF1 BSG BTAF1 BTBD7 BTF3 BTRC C12orf57 C1orf174 CA5B CACUL1 CAD CAMKV CAMTA2 CARM1 CARS1 CBFA2T2 CBFB CBR1 CBS CBX2 CBX5 CBX6 CC2D2A
CCAR1 CCDC181 CCDC57 CCDC6 CCDC86 CCNB1 CCND1 CCNE1 CCNI CCNQ CCSAP CD276 CD2AP CD2BP2 CD59 CDC20 CDC25A CDC37 CDC42SE1 CDK1 CDK11A CDK9 CDKN3 CDV3 CELSR1
CEP85 CEP97 CERS1 CES2 CHAF1A CHCHD10 CHCHD2 CHCHD5 CHEK1 CHN1 CHST9 CHTOP CISD1 CIT CKB CKMT1B CLDND1 CLIC1 CLNS1A CLSPN CLTC CMTM6 CNOT1 COA7 COL18A1
COL4A1 COL4A2 COPG1 COPS6 CORO7 COX18 COX4I1 CPLANE1 CPSF6 CRBN CREB3L2 CRTC2 CRTC3 CSDE1 CSPG5 CSTF2T CTC1 CTLA4 CTNNBL1 CTSB CTTN CUL5 CXCL16 CYB5R3 CYBRD1
CYP4V2 CYP7A1 DAZAP1 DCAF12 DCAF16 DCP2 DCTD DDAH1 DDRGK1 DDX17 DDX23 DDX39A DDX5 DDX56 DDX6 DEDD2 DENND4B DENND5A DENND6A DHCR24 DHRS3 DHRS7B DHTKD1 DHX16 DHX30
DHX8 DIAPH1 DIDO1 DIPK1B DLX6 DMXL1 DNAJA3 DNAJB12 DNAJC21 DNM2 DNPH1 DOP1B DOT1L DTL DTWD2 DUSP11 DYNC1H1 DYNLL1 DYRK1A E4F1 EARS2 EBP EDC4 EEF1A1 EEF2
EFNA5 EFNB1 EFTUD2 EGLN2 EIF2AK1 EIF2B2 EIF2S3 EIF3B EIF3C EIF3G EIF3I EIF3K EIF4B EIF4G2 EIF6 ELAC2 ELF4 ELOB ELOF1 ELOVL6 ELP1 EMD ENO1 ENOPH1 ENTREP3
EP300 EPB41L3 EPHA4 EPHA7 EPHB2 ERAP1 ERGIC1 ERGIC2 ERH ESD ETFA ETV6 EXOSC6 EZR F8A3 FAF1 FAM135A FAM168B FAM20C FAM3A FASN FAU FBXL19 FBXO45 FCSK
FGF2 FHIP2B FHOD1 FKBP1A FKBP4 FKBP8 FKBPL FLNA FLNB FLYWCH1 FNDC3B FRAT2 FTSJ1 FYCO1 G3BP2 GABARAPL2 GABPA GAK GANAB GAPDH GARNL3 GATA3 GATAD2A GBP4 GCHFR
GDPD5 GEMIN6 GGA2 GHITM GLO1 GLOD4 GNG7 GNPNAT1 GOLGA3 GOLIM4 GOLM1 GOT2 GPHRA GPX3 GSK3B GSTP1 GTF3C1 GTF3C2 H1-10 H1-4 H2AC12 H2AC17 H2AC18 H2AC4 H2AC6
H2AC8 H3C4 H4C3 HACD4 HADHA HAUS1 HBB HCFC1 HDAC1 HDGF HEATR1 HEATR6 HELQ HERC1 HES1 HGH1 HIP1R HLA-E HMGB1 HMGCR HMGCS1 HMGXB3 HNRNPA2B1 HNRNPF HNRNPLL
HNRNPM HOGA1 HOXA5 HS3ST3A1 HSD17B10 HSP90AB1 HSP90B1 HSPA1B HSPA8 HSPBP1 HSPH1 IARS2 IER3IP1 IFT172 IFT54 IGF1R IGSF1 IK IL17RA ILF2 INSIG1 IPO4 IPO5 IPO7 IQGAP1
IRAK1 IRF2BPL IRGQ ISM2 ITPR3 JAG2 JMJD6 KANK2 KANSL2 KANSL3 KCNC1 KCTD5 KCTD7 KDELR1 KDM3B KDM6B KDSR KHDRBS1 KHNYN KHSRP KIAA1549 KIAA1671 KIF18B KIF1A KIF20A
KIF2C KIFC1 KLC2 KLHL11 KLHL15 KLHL3 KLHL36 KMT2D KPNA2 KPNA3 KPNA6 KPNB1 KPTN LAMC1 LARP1 LARS1 LDLR LDLRAP1 LIMD1 LINC02693 LMBR1L LMNB2 LPIN1 LRIG1 LRP6
LRRC27 LRRC37A2 LSM7 LTBP1 LXN LY6G5B MACF1 MAFG MAML1 MAP1B MAP3K4 MAP3K6 MAP4 MAPK1IP1L MAPK9 MARS1 MAU2 MAVS MBNL1 MCCD1 MCM3 MCM7 MCOLN2 MDM2 MDN1
ME2 MECP2 MED16 MEF2C MEN1 METTL16 METTL2A METTL2B MFN2 MFSD1 MIGA2 MINK1 MKI67 MKNK2 MKRN2 MLF2 MLX MPG MRGBP MRPL2 MRPL3 MRPL32 MRPL9 MT-CO1 MTFP1
MTHFSD MTMR14 MYBBP1A MYBL2 MYEF2 MYH2 MYH9 MYL6 MYO19 MYO1C MYO1D MYO5C MYO6 NAA25 NAB1 NACC2 NADK NAPRT NBR1 NCAPH NCDN NDRG3 NDST1 NDUFA5 NDUFA7
NDUFB10 NDUFV3 NEK2 NEK6 NFE2L1 NFIB NFKB1 NHSL1 NIBAN2 NIPSNAP2 NKAPD1 NKX3-1 NLE1 NMD3 NOC2L NOTCH2 NPC2 NPLOC4 NPM1 NRXN3 NSD2 NSFL1C NSMAF NT5DC3 NTHL1
NTPCR NUCB1 NUCLEOLIN NUDCD3 NUP155 NUP205 NUP210 NXN OAZ1 OCIAD2 OGFR OGT OPTN ORC5 ORC6 OTUD6A P4HB PA2G4 PABPN1 PANK2 PARK7 PBX2 PCBP2 PCNX4 PDAP1
PDCD6IP PDE4DIP PDIA4 PDIK1L PDLIM1 PDS5B PDXK PEBP1 PFDN2 PFDN6 PFKM PFN1 PHACTR4 PHF12 PHF13 PIGS PIP4P1 PITPNA PITRM1 PITX1 PKDCC PKM PKN1 PLA2G4F PLCG1
PLCXD2 PLEKHB1 PLEKHH3 POGZ POLE POLI POLR1F POLR1G POLR2I POLR2L POLR3A POLRMT POMGNT1 PON2 POP4 POR POTEG PPAN PPARD PPIB PPIL1 PPP1CC PPP1R3G PPP2R1A PPP2R2A
PPP4C PPP6C PPP6R2 PRC1 PRELID1 PRKCA PRPF8 PRR12 PRR14L PRRC2B PSMA4 PSMA7 PSMB1 PSMB6 PSMC3 PSMD11 PSMD2 PSMD3 PSMF1 PSMG3 PTBP1 PTGFRN PTK7 PTP4A2 PTPN13
PTS PURB PWP2 PXN PYGL QNG1 QSOX2 QTRT1 R3HDM4 RAB11A RAB36 RAB8A RABGAP1 RABGGTB RAD23B RANBP2 RANGAP1 RARS1 RASA1 RASA3 RAVER1 RBBP7 RBM27 RBSN RBX1
RCAN1 RCC1 RCC2 RCN3 RECQL RELCH RHEB RHOT2 RIC8A RIOK1 RIOX2 RNF121 RNF123 RNF128 RNF2 RNF40 RNH1 RNPS1 RPA2 RPAIN RPL11 RPL13A RPL15 RPL18A RPL22
RPL24 RPL27 RPL39 RPL7A RPL8 RPLP1 RPS10 RPS14 RPS15 RPS15A RPS23 RPS24 RPS25 RPS28 RPS3A RPS8 RRBP1 RRM1 RRP9 RSPRY1 RTCB RTL10 RUVBL2 RXRB SACK1G
SACM1L SAFB SAP30 SAP30BP SARAF SARS2 SART3 SCAF8 SCARB1 SCARB2 SCD SCD5 SCML2 SCYL2 SEC14L1 SEC24A SELENBP1 SERINC1 SERTAD3 SETD1B SETDB1 SF3A3 SF3B3 SHC3 SHISA5
SHMT2 SHOC2 SHPRH SIN3A SIN3B SIPA1L1 SKI SKIC3 SLAIN1 SLC12A4 SLC20A1 SLC25A3 SLC25A33 SLC25A38 SLC25A44 SLC2A6 SLC3A2 SLC4A2 SLC6A8 SLC7A1 SMAD7 SMAP2 SMARCD2 SMC1A SMC3
SNF8 SNRNP70 SNRPE SNU13 SNX9 SPEN SPTLC1 SREBF2 SREK1IP1 SRF SRPRB SRRT SRSF5 SSX2IP STAG1 STARD7 STEAP3 STEEP1 STK25 STK4 STMN3 STX3 SUCLG1 SUCLG2 SUGP1
SUPT5H SURF4 SURF6 SV2A SYNJ1 SYNPR TALDO1 TAOK2 TAX1BP3 TBC1D9B TBCEL TBL1X TCHP TCOF1 TECPR2 TERF2 TESK1 TET2 TEX10 TFAM TFG TFPI TGFA TGFBRAP1 THUMPD1
TIMCC TKT TLE3 TLN1 TLR10 TMA16 TMCC3 TMED9 TMEM160 TMEM161A TMEM184B TMF1 TMUB1 TNFRSF10B TNPO1 TNRC18 TOM1L1 TONSL TPD52L3 TPM3 TPRN TPT1 TRAF4 TRAPPC11 TRAPPC13
TRAPPC2 TRIM28 TRIP12 TRMT61A TSPAN18 TSR1 TTC32 TTC5 TTC7B TTL TTLL7 TUBA1C TUBB TUBB2B TUBB3 TUBB4B TUBGCP2 TUFM TUSC2 TUT1 TXLNA TYMP U2AF2 UBAC2 UBAP2L
UBE2H UBE2R2 UBE4B UBR1 UCHL1 UFSP2 UGDH UNC13B UPF2 URB2 USP10 USP13 USP31 USP9X VANGL2 VARS1 VBP1 VCPIP1 WASL WDR1 WDR18 WDR19 WDR26 WDR37 WDR6
WDR83OS WEE1 WIPF2 WNT5A XPO1 XPOT XTBD1 XYLT2 YBX3 YIF1B YIPF5 YWHAQ ZBTB22 ZC3H18 ZC3HAV1 ZCCHC2 ZFHX4 ZFYVE16 ZFYVE26 ZMYND8 ZNF174 ZNF276 ZNF282 ZNF420 ZNF503
ZNF507 ZNF551 ZNF622 ZNF629 ZNF687 ZNF703 ZNF776 ZNF785 ZNF84 ZWINT

Weak evidence from CLASH, qRT-PCR, PMID 23622248 (18):
- RPL3 (ribosomal protein L3)
- CAPRIN1 (cell cycle associated protein 1)
- TANC2 (tetratricopeptide repeat, ankyrin repeat and coiled-coil containing 2)
- RPS5 (ribosomal protein S5)
- KAT2A (lysine acetyltransferase 2A)
- CCT7 (chaperonin containing TCP1 subunit 7)
- TRAP1 (TNF receptor associated protein 1)
- PCMTD1 (protein-L-isoaspartate (D-aspartate) O-methyltransferase domain containing 1)
- RBM10 (RNA binding motif protein 10)
- CACFD1 (calcium channel flower domain containing 1)
- FNIP1 (folliculin interacting protein 1)
- MSL3 (MSL complex subunit 3)
- RASAL2 (RAS protein activator like 2)
- SCLY (selenocysteine lyase)
- CUX1 (cut like homeobox 1)
- RORA (RAR related orphan receptor A)
- SRPRA (SRP receptor subunit alpha)
- EHBP1 (EH domain binding protein 1)

Weak evidence from HITS-CLIP, PMID 19536157 (6):
- OSMR (oncostatin M receptor)
- MUC21 (mucin 21, cell surface associated)
- SHE (Src homology 2 domain containing E)
- G2E3 (G2/M-phase specific E3 ubiquitin protein ligase)
- MED7 (mediator complex subunit 7)
- MRPS16 (mitochondrial ribosomal protein S16)

Weak evidence from HITS-CLIP, PMID 22473208 (185):
ACAA1, ADAM10, ANKIB1, ANP32E, APPL1, ARFGEF2, ATP2A2, ATP2B4, ATP7A, AURKA, BCAT2, BICD2, BLTP1, BRMS1L, C11orf24, C21orf91, C2orf69, C6orf62, CASD1, CCDC186, CDC27, CDC6, CDK16, CFAP263, CIC,
CNEP1R1, CNIH1, COG3, CPEB3, CPTP, DAB2IP, DBT, DNAJB9, DNAJC27, DNAJC30, DOCK9, DSTYK, DUS2, DUSP5, DYNLT3, E2F3, EDEM1, EDRF1, EID2B, EPM2AIP1, EVI5, EXOC5, FAM91A1, FAR1, FCHO2,
FKBP14, FOXN2, FXR1, FZD6, GAA, GAN, GATAD2B, GIT2, GLYR1, GOLGA4, GOLGA8B, GRAMD1B, GRAMD2B, GXYLT1, HECTD1, HIVEP1, HYCC2, IBTK, ICAM1, IFT22, IKZF2, ITPR1, ITPRID2, JOSD1, KATNIP,
KIF1B, KIF5B, KIFBP, KLHDC10, KLHL14, KLHL18, KLHL42, KMT5B, LAMP2, LHFPL2, MAN2A1, MAST3, MBD2, MCL1, MEF2D, MFN1, MIA3, MORC3, MPP1, MRPL19, MRS2, MTF1, MTMR1, MYO5A, NECAP1,
NEMP1, NFATC2IP, NIBAN1, NOL4L, NPTN, NRAS, NSF, NUFIP2, NUP43, OTUD3, PAFAH1B1, PBLD, PEAK1, PER2, PHLPP2, PHTF2, PIK3AP1, PIP5K1C, POFUT3, PPCS, PPP1R12C, PPP1R3D, PSMD5, PSME3, PTGER4,
PTPRJ, QSER1, RAB7B, RAB8B, RBL2, REV3L, REXO1, RNF103, RNF4, RP2, RPRD2, RRN3, SCAF11, SELENOT, SERTAD2, SETD5, SGK3, SGPP1, SH3PXD2A, SIK1, SLC10A7, SLC25A16, SLC25A36, SLC37A3, SLC39A6,
SLC7A11, SLC9A1, SMAD6, SMG1, SNN, SNX10, SOX4, SPOCK2, SPRYD4, TACC1, TENT4A, TENT4B, TENT5A, TOB1, TOB2, TRAM2, TRIO, TSC1, TULP4, UBXN4, UVRAG, VDAC2, VMA21, VPS54, WRNIP1,
XPR1, XRN1, ZDHHC5, ZFC3H1, ZNF17, ZNF224, ZNF430, ZNF492, ZNF721, ZNF98

Weak evidence from HITS-CLIP, PMID 23313552 (8):
- AGMAT (agmatinase (putative))
- DAND5 (DAN domain BMP antagonist family member 5)
- LAX1 (lymphocyte transmembrane adaptor 1)
- MCF2L2 (MCF.2 cell line derived transforming sequence-like 2)
- NARF (nuclear prelamin A recognition factor)
- PLXNA3 (plexin A3)
- PNO1 (partner of NOB1 homolog)
- ZNF267 (zinc finger protein 267)

Weak evidence from HITS-CLIP, PMID 23706177 (3):
EIF4EBP1 PRXL2C RBM28

Weak evidence from HITS-CLIP, PMID 23824327 (12):
- ORAI2 (ORAI calcium release-activated calcium modulator 2)
- OTUD7B (OTU deubiquitinase 7B)
- ESRP1 (epithelial splicing regulatory protein 1)
- ENTHD1 (ENTH domain containing 1)
- YIPF4 (Yip1 domain family member 4)
- SH2B3 (SH2B adaptor protein 3)
- FASLG (Fas ligand)
- PELP1 (proline, glutamate and leucine rich protein 1)
- FKBP9 (FKBP prolyl isomerase 9)
- CCDC171 (coiled-coil domain containing 171)
- POLQ (DNA polymerase theta)
- ALG14 (ALG14 UDP-N-acetylglucosaminyltransferase subunit)

Weak evidence from HITS-CLIP, PMID 27418678 (2):
ACTC1 TRMT2B

Weak evidence from HITS-CLIP, PMID 28735896 (1):
UQCRFS1

Weak evidence from Microarray, qRT-PCR, PMID 19435428 (1):
- TGFBR2 (transforming growth factor beta receptor 2): Luciferase reporter assay, Microarray; PMID 20940405

Weak evidence from PAR-CLIP, HITS-CLIP, PMID 21572407 (1):
- LONRF3 (LON peptidase N-terminal domain and ring finger 3)

Weak evidence from PAR-CLIP, PMID 20371350 (14):
- ATOX1 (antioxidant 1 copper chaperone)
- BMAL2 (basic helix-loop-helix ARNT like 2)
- C5orf24 (chromosome 5 open reading frame 24)
- FMN1 (formin 1)
- GNAQ (G protein subunit alpha q)
- GPBP1L1 (GC-rich promoter binding protein 1 like 1)
- HOXA13 (homeobox A13)
- NF2 (NF2, moesin-ezrin-radixin like (MERLIN) tumor suppressor)
- RNF44 (ring finger protein 44)
- SRFBP1 (serum response factor binding protein 1)
- TEF (TEF transcription factor, PAR bZIP family member)
- TLR3 (toll like receptor 3)
- TMEM41A (transmembrane protein 41A)
- ZNF277 (zinc finger protein 277)

Weak evidence from PAR-CLIP, PMID 21572407 (57):
BMPR1A ZNF598 ZNF460 ZFYVE21 ZNF695 CLN8 PAX9 TRIM36 AGBL5 ELOA SMARCA5 SESN3 REL PAIP1 TOR4A HOXC8 ZSCAN12 USP28 MED19 ZNF75A PMEPA1 CIDEC AP5Z1 UCK2 KLHL27
MRO SPCS3 WDR81 GTF2E1 MED29 BLTP3A SMU1 AKAP10 VPS4B GEMIN2 GATA6 PDZD8 PRRG4 PPP1R37 SLX4 MYZAP AEN KIAA1958 NUCKS1 ZNF417 TBC1D8 RAB3D SZRD1 CLTA PTGR3
NFYB HMGA2 NPY4R PGAM4 CNNM4 LETM1 CDK5R1

Weak evidence from PAR-CLIP, PMID 22012620 (12):
PTAR1, LCOR, GFPT2, GULP1, GRAMD4, ZNF24, SOX11, GALNT7, CCSER2, ZNF772, EIF4EBP2, SLC39A14

Weak evidence from PAR-CLIP, PMID 22100165 (1):
PPIC

Weak evidence from PAR-CLIP, PMID 23446348 (28):
ASGR2, BCAT1, BMP8A, C1orf35, CNOT2, COX20, CPEB4, CTDSPL, DDIT4, DDX3X, GID4, GOLGA8IP, GOLGA8J, GTF2A1, INCENP, MOAP1, PAWR, PURG, RPL9, RSBN1, SLC25A32, TPPP, XKR7, ZFP62, ZIC5,
ZNF134, ZNF264, ZNF354B

Weak evidence from PAR-CLIP, PMID 23592263 (34):
ATF7IP BAZ2B CASKIN1 CDC5L CEP20 CNOT4 CYP2C19 DDI2 EIF1 GM2A GOLGA8A H3-3B H3-5 IL6ST KIAA1586 MFF MRPS21 NLRP9 OPA3 PARD6B PLEKHA1 POFUT4 PTGES2 RBFOX2 SLC33A1
SNRPD1 TAF8 TMEM239 TNFRSF13C TOR1B TWF1 ZBTB8B ZC3HAV1L ZNRF3

Weak evidence from PAR-CLIP, PMID 24398324 (6):
BCL11B UBE2Z ABCF2 BTG2 SLC12A5 ZDHHC21

Weak evidence from PAR-CLIP, PMID 26701625 (27):
- AMD1 (adenosylmethionine decarboxylase 1)
- AP3S2 (adaptor related protein complex 3 subunit sigma 2)
- ARPIN-AP3S2 (ARPIN-AP3S2 readthrough)
- BPTF (bromodomain PHD finger transcription factor)
- C17orf75 (chromosome 17 open reading frame 75)
- CAPZB (capping actin protein of muscle Z-line subunit beta)
- CD180 (CD180 molecule)
- CD226 (CD226 molecule)
- CHST1 (carbohydrate sulfotransferase 1)
- CYTH2 (cytohesin 2)
- F11R (F11 receptor)
- GUF1 (GTP binding elongation factor GUF1)
- HP1BP3 (heterochromatin protein 1 binding protein 3)
- ITGB8 (integrin subunit beta 8)
- KCNC4 (potassium voltage-gated channel subfamily C member 4)
- LILRA2 (leukocyte immunoglobulin like receptor A2)
- MTMR10 (myotubularin related protein 10)
- NUGGC (nuclear GTPase, germinal center associated)
- PIK3CD (phosphatidylinositol-4,5-bisphosphate 3-kinase catalytic subunit delta)
- PRPS1 (phosphoribosyl pyrophosphate synthetase 1)
- RAD51 (RAD51 recombinase)
- RBPJ (recombination signal binding protein for immunoglobulin kappa J region)
- SUPT7L (SPT7 like, STAGA complex subunit gamma)
- TIRAP (TIR domain containing adaptor protein)
- TSPAN31 (tetraspanin 31)
- ZNF317 (zinc finger protein 317)
- ZNF850 (zinc finger protein 850)

Weak evidence from PAR-CLIP, PMID 27292025 (39):
- FBXW2 (F-box and WD repeat domain containing 2)
- SASH1 (SAM and SH3 domain containing 1)
- ZNF383 (zinc finger protein 383)
- ZDHHC24 (zDHHC palmitoyltransferase 24)
- RBMS2 (RNA binding motif single stranded interacting protein 2)
- GCNT3 (glucosaminyl (N-acetyl) transferase 3, mucin type)
- CYRIA (CYFIP related Rac1 interactor A)
- PKNOX1 (PBX/knotted 1 homeobox 1)
- TATDN3 (TatD DNase domain containing 3)
- CARD6 (caspase recruitment domain family member 6)
- B4GALT7 (beta-1,4-galactosyltransferase 7)
- RANBP6 (RAN binding protein 6)
- C1GALT1C1 (C1GALT1 specific chaperone 1)
- VHLL (VHL like)
- DENND2C (DENN domain containing 2C)
- TANK (TRAF family member associated NFKB activator)
- OR2A4 (olfactory receptor family 2 subfamily A member 4)
- TXNDC15 (thioredoxin domain containing 15)
- IFITM1 (interferon induced transmembrane protein 1)
- GGCX (gamma-glutamyl carboxylase)
- PCBD2 (pterin-4 alpha-carbinolamine dehydratase 2)
- NKAP (NFKB activating protein)
- ZNF607 (zinc finger protein 607)
- ARGFX (arginine-fifty homeobox)
- NCAPG2 (non-SMC condensin II complex subunit G2)
- RPL23 (ribosomal protein L23)
- SPATS2L (spermatogenesis associated serine rich 2 like)
- EIF5A2 (eukaryotic translation initiation factor 5A2)
- ZNF157 (zinc finger protein 157)
- CYP20A1 (cytochrome P450 family 20 subfamily A member 1)
- APOBEC3F (apolipoprotein B mRNA editing enzyme catalytic subunit 3F)
- RLIM (ring finger protein, LIM domain interacting)
- STAT2 (signal transducer and activator of transcription 2)
- TMEM44 (transmembrane protein 44)
- PGPEP1 (pyroglutamyl-peptidase I)
- DYNC1LI2 (dynein cytoplasmic 1 light intermediate chain 2)
- FLCN (folliculin)
- ZBTB34 (zinc finger and BTB domain containing 34)
- TMEM33 (transmembrane protein 33)

Weak evidence from TRAP, PMID 24510096 (1):
- MYC (MYC proto-oncogene, bHLH transcription factor)

Weak evidence from qRT-PCR, PMID 23622248 (1):
- MIR1915HG (MIR1915 host gene)
